# CYP4F2
Class: enzyme
Family: CYP4 family
Genes: human CYP4F2

Ligands:
1. 17-octadecynoic acid (inhibitor, inhibition; pKi 5.9; human; PMID 2997155)
2. HET0016 (inhibitor, inhibition; pIC50 7.9; human; PMID 29976573)
3. TP0472993 (inhibitor, inhibition; pIC50 7.4; human; PMID 36318660)
4. sesamin (inhibitor, inhibition; pIC50 6.4; human; PMID 32238710)